SynGO synapse annotation of Tmub1
Organism: Rattus norvegicus
Type: Gene Ontology causal activity model
Rationale: Figure 2g: TMUB1 and GluR2 (GRIA2) were both enriched in synaptosomal membrane fractions and had a similar enrichment pattern over various biochemical fractions prepared from mouse brains. Figure 2b: confocal imaging of immunofluorescence labeling for TMUB1 and PSD-95 (DLG4) in cultured hippocampal rat neurons showed partial co-localization. Figure 7: A large portion of Tmub1/HOPS colocalizes with GluR2 at recycling endosomes. Based on the known transmembrane topology of this protein, "integral component of ... membrane" term was selected.. Experimental description: Results, Figure 2 legend: "(A) Double immunostaining of Tmub1/HOPS along with the dendritic marker MAP2 using cultured rat hippocampal neurons." antibody: "For the production of the rabbit polyclonal antibody for Tmub1/HOPS, a fusion protein containing 29-191 aa of Tmub1/HOPS attached to a GST tag at the N terminus was purified on a GST column and used as an antigen. The antibody was purified by affinity chromatography using a HiTrap NHS-activated column (GE Healthcare, Uppsala, Sweden) coupled with maltose-binding protein-Tmub1/HOPS fusion proteins. "

Annotated activities:
1. activity of Tmub1 [cell fractionation, cell-based assay, confocal microscopy, immunodetection assay, qualitative western immunoblotting: PMID 18665261]
   occurs in: postsynaptic recycling endosome membrane [PMID 18665261]

Gene products: Tmub1